Compound: Rhodopsin
KEGG compound C00778
Also called: Visual purple

[Properties]
- Formula: C20H28R

[Reactions]
- ATP + Rhodopsin <=> ADP + Phosphorhodopsin (R02903, EC 2.7.11.14)
- Rhodopsin <=> 11-cis-Retinal (R02904)
- Rhodopsin + hn <=> Bathorhodopsin (R02905)

[Pathways]
- Retinol metabolism (map00830)

[Comment]
- Generic compound in reaction hierarchy
- R = scotopsin

[Cross-references]
- CAS: 9009-81-8
- PubChem: 4039
